gamma-humulene synthase
Rhea reaction RHEA:25476

Enzyme classification: EC 4.2.3.56, gamma-humulene synthase
Equation: (2E,6E)-farnesyl diphosphate = alpha-himachalene + diphosphate
Left side:
- (2E,6E)-farnesyl diphosphate [2-trans,6-trans-farnesyl diphosphate(3−)]: CHEBI:175763; formula C15H25O7P2, charge -3; SMILES CC(C)=CCC/C(C)=C/CC/C(C)=C/COP(=O)([O-])OP(=O)([O-])[O-]
Right side:
- alpha-himachalene [α-himachalene]: CHEBI:49214; formula C15H24, charge 0; SMILES C=C1CCCC(C)(C)C2C=C(C)CCC12
- diphosphate [diphosphate(3−)]: CHEBI:33019; formula HO7P2, charge -3; SMILES O=P([O-])([O-])OP(=O)([O-])O
Reaction SMILES (left to right): CC(C)=CCC/C(C)=C/CC/C(C)=C/COP(=O)([O-])OP(=O)([O-])[O-]>>C=C1CCCC(C)(C)C2/C=C(/C)CCC12.O=P([O-])([O-])OP(=O)([O-])O
Status: approved, chemically balanced.
Cross-references: MetaCyc RXN-8543

Enzymes curated in Swiss-Prot (1 proteins, 1 organisms):
- Abies grandis (Grand fir) (Pinus grandis): ag5, Gamma-humulene synthase (O64405; experimental; PMID:9442047)

Literature: PMID:9442047
